The role of MYD88 signaling in normal physiology and lymphomagenesis
MYD88 in the driver’s seat of B-cell lymphomagenesis: from molecular mechanisms to clinical implications. Ruben A.L. de Groen, et al. Haematologica. 2019 Dec;104(12):2337-2348. PMC6959184, F1

The role of MYD88 signaling in normal physiology and lymphomagenesis. Recognition of pathogens by TLR, IL1R, and IL-18R induces an immune response through activation of MYD88 and generates the myddosome complex with IRAK4 and IRAK1 or IRAK2, which is stabilized by HSP110. IRAK1 and IRAK2 activate the MAPK and NF-κB pathways through TRAF6 and TAK1, causing proliferation and survival of B cells. MYD88(L265P) allows for increased formation of the myddosome complex, preferentially with IRAK1, and constitutively activates the NF-κB pathway. In addition, the formation of the My-T-BCR supercomplex leads to increased activation of mTOR and the CBM complex, promoting lymphomagenesis. Lastly, constitutively active NF-κB increases autocrine signaling of IL-6 and IL-10, which further promote B-cell proliferation and survival via the alternative JAK/STAT signaling cascade.

Text mining of the figure suggests these Homo sapiens genes: BCR, HCK, IRAK2, IRAK1, MTOR, TRAF6, PLCG2, STAT3, CD79A
